A compound

Properties
Formula: C15H14N4O6S2
Exact mass: 410.0355
Mol weight: 410.43

The compound described above: Ceftibuten
KEGG compound C08117

Comment
Same as: D00922

Cross-references
CAS: 97519-39-6
PubChem: 10317
ChEBI: 3510
NIKKAJI: J227.557K
